C2CD2L (Homo sapiens): relations recorded in Comparative Toxicogenomics Database
This database curates links between chemicals and genes. Its gene-to-gene pairs are inferred by rule, often only because both genes are linked to the same chemical, so the cited papers may not show a direct effect.

C2CD2L is affected by (+)-catechin [PMID 24763279]; (-)-epigallocatechin 3-gallate [PMID 22079256]; CGP 52608 [PMID 28238834]; FR900359 [PMID 37730182]; N(alpha)-methyl-L-tryptophan [PMID 31054353]; aristolochic acid A [PMID 33212167]; benzo[a]pyrene [PMID 26238291, 32234424]; caffeine [PMID 35688186]; coumarin [PMID 35688186]; cyclosporin A [PMID 25562108, 27989131]; diazinon [PMID 22964155]; dicrotophos [PMID 28302478]; doxorubicin [PMID 29803840]; lead(0) [PMID 28903495]; ozone [PMID 35430440]; potassium chromate [PMID 22079256]; sodium arsenite [PMID 20371982]; urethane [PMID 28818685]; valproic acid [PMID 15901671, 21427059, 29154799].
C2CD2L is in a complex with RORA.